Organism: Homo sapiens

Regulation collected from pathway and interaction resources:
1. IRF1 (Interferon regulatory factor 1) activates [this gene product] [InnateDB, SPIKE; PMID 15064705]
2. Signalling regulators without a cited paper, each activates [this gene product]: KLRD1 [Wang]
3. FOXP3 (Forkhead box protein P3) regulates transcription of [this gene product] [HTRIdb; PMID 20554955]
4. MYC (Myc proto-oncogene protein) induces transcription of [this gene product] [DoRothEA-A, HTRI, HTRIdb, JASPAR, RegNetwork, TRED, DoRothEA confidence A; PMID 12695333]
5. NFKB1 (Nuclear factor NF-kappa-B p105 subunit) induces transcription of [this gene product] [ExTRI, NTNU.Curated; PMID 15064705]
6. RELA (Transcription factor p65) induces transcription of [this gene product] [ExTRI, NTNU.Curated; PMID 15064705]
7. SP1 (Transcription factor Sp1) induces transcription of [this gene product] [TRRUST, DoRothEA confidence D; PMID 10871365]
8. STAT1 (Signal transducer and activator of transcription 1-alpha/beta) induces transcription of [this gene product] [DoRothEA-A, ORegAnno, PAZAR, ReMap, DoRothEA confidence A; PMID 10871365]
9. STAT6 (Signal transducer and activator of transcription 6) regulates transcription of [this gene product] [PAZAR; PMID 21828071]
10. USF1 (Upstream stimulatory factor 1) induces transcription of [this gene product] [RegNetwork, TRED, TRRUST, DoRothEA confidence A; PMID 10871365]
11. hsa-miR-486 targets the mRNA of [this gene product] [miRTarBase; PMID 33939247]

Intercellular roles and location: intracellular

Target: ISG20
Identifier: Q96AZ6
Protein name: Interferon-stimulated gene 20 kDa protein